Reaction: NAD+ + Transferrin[Fe(II)]2 <-> NADH + H+ + Transferrin[Fe(III)]2 (SABIO-RK)